OR5D18 (olfactory receptor, family 5, subfamily D, member 18)
Signalling relations curated in SPIKE. Organism: Homo sapiens.

- Member of: Olfactory receptors-F5 (family)